MNXR164628: reaction in the MetaNetX namespace

Reaction: a [disulfide-bond carrier protein] carrying a disulfide bond [side 1] + a [reduced DsbB protein] [side 2] = a [disulfide-bond carrier protein] with reduced L-cysteine residues [side 1] + an [oxidized DsbB protein] [side 2]
Mass and charge balanced. Transport between compartments.

The same reaction in each source database:
- MetaCyc RXN-20160: a [disulfide-bond carrier protein] with reduced L-cysteine residues [outside] + an [oxidized DsbB protein] [CCO-MEMBRANE] => a [disulfide-bond carrier protein] carrying a disulfide bond [outside] + a [reduced DsbB protein] [CCO-MEMBRANE]
